Curated chemical-gene interactions, Comparative Toxicogenomics Database
Organism: Mus musculus

Effects on cell and tissue processes:
- the compound promotes the reaction [INS protein results in increased establishment of protein localization to plasma membrane], in 3T3-L1 Cells (PMID 30591588)
- the compound promotes the reaction [[INS protein results in increased establishment of protein localization to plasma membrane] which affects the localization of SLC2A4 protein], in 3T3-L1 Cells (PMID 30591588)

Compound: tulobuterol (MeSH C010809)
